RIG-I-like receptor signaling pathway in antiviral immunity
A Review of the Bromodomain and Extraterminal Domain Epigenetic Reader Proteins: Function on Virus Infection and Cancer. Mengli Wu, et al. Viruses. 2024 Jul;16(7). PMC11281655, F2

The role of RIG-I-like receptor signaling pathway in antiviral immunity. BRD4 mediates IRF and NF-κB-dependent innate response networks through RIG-I and TLR3 signaling pathways. BRD4 can also regulate viral infection by interacting with interferon-stimulated genes (ISGs) and viral proteins

Automatic matches of the figure's words to Homo sapiens gene names (unchecked): TBK1, MAVS, IRF3, IRF7, BRD4
